Data on one enzyme class from the literature (BRENDA) (part 1 of 3)
Reaction: acetyl-CoA + L-homoserine = CoA + O-acetyl-L-homoserine
Natural substrates and products in Bacillus cereus: acetyl-CoA + L-homoserine -> CoA + O-acetyl-L-homoserine (functions as homoserine transacetylase rather than homoserine transsuccinylase despite its more than 50% sequence identity with homoserine transsuccinylase) [Zubieta 2008]; succinyl-CoA + L-homoserine -> CoA + O-succinyl-L-homoserine (activity of mutant E111G) [Zubieta 2008]
Substrates and products in Bacillus cereus: acetyl-CoA + L-homoserine -> CoA + O-acetyl-L-homoserine [Zubieta 2008]
KM in Bacillus cereus: 0.108 mM for acetyl-CoA (mutant E237A) [Zubieta 2008]; 0.108 mM for acetyl-CoA (E237A, 50 mM potassium phosphate buffer, pH 7.5, 2 mM L-homoserine, 25°C) [Zubieta 2008]; 0.143 mM for acetyl-CoA (mutant E237Q) [Zubieta 2008]; 0.143 mM for acetyl-CoA (E237Q, 50 mM potassium phosphate buffer, pH 7.5, 2 mM L-homoserine, 25°C) [Zubieta 2008]; 0.165 mM for acetyl-CoA (mutant E250A) [Zubieta 2008]; 0.165 mM for acetyl-CoA (E250A, 50 mM potassium phosphate buffer, pH 7.5, 2 mM L-homoserine, 25°C) [Zubieta 2008]; 0.174 mM for acetyl-CoA (mutant E237D) [Zubieta 2008]; 0.174 mM for acetyl-CoA (E237D, 50 mM potassium phosphate buffer, pH 7.5, 2 mM L-homoserine, 25°C) [Zubieta 2008]; 0.185 mM for acetyl-CoA (wild-type) [Zubieta 2008]; 0.185 mM for acetyl-CoA (wild-type, 50 mM potassium phosphate buffer, pH 7.5, 2 mM L-homoserine, 25°C) [Zubieta 2008]; 0.199 mM for acetyl-CoA (mutant R249M) [Zubieta 2008]; 0.199 mM for acetyl-CoA (R249M , 50 mM potassium phosphate buffer, pH 7.5, 2 mM L-homoserine, 25°C) [Zubieta 2008]; 0.2 mM for L-homoserine (E111G, 50 mM potassium phosphate buffer, pH 7.5, 0.5 mM succinyl-CoA, 25°C) [Zubieta 2008]; 0.214 mM for L-homoserine (wild-type) [Zubieta 2008]; 0.214 mM for L-homoserine (wild-type, 50 mM potassium phosphate buffer, pH 7.5, 0.5 mM acetyl-CoA, 25°C) [Zubieta 2008]; 0.249 mM for acetyl-CoA (mutant S192A) [Zubieta 2008]; 0.249 mM for acetyl-CoA (S192A, 50 mM potassium phosphate buffer, pH 7.5, 2 mM L-homoserine, 25°C) [Zubieta 2008]; 0.266 mM for acetyl-CoA (mutant K163M) [Zubieta 2008]; 0.266 mM for acetyl-CoA (K163M, 50 mM potassium phosphate buffer, pH 7.5, 2 mM L-homoserine, 25°C) [Zubieta 2008]; 0.273 mM for succinyl-CoA (E111G, 50 mM potassium phosphate buffer, pH 7.5, 2 mM L-homoserine, 25°C) [Zubieta 2008]; 0.287 mM for L-homoserine (mutant E237Q) [Zubieta 2008]; 0.287 mM for L-homoserine (E237Q, 50 mM potassium phosphate buffer, pH 7.5, 0.5 mM acetyl-CoA, 25°C) [Zubieta 2008]; 0.405 mM for L-homoserine (mutant E237D) [Zubieta 2008]; 0.405 mM for L-homoserine (E237D, 50 mM potassium phosphate buffer, pH 7.5, 0.5 mM acetyl-CoA, 25°C) [Zubieta 2008]; 0.85 mM for L-homoserine (mutant E237A) [Zubieta 2008]; 0.85 mM for L-homoserine (E237A, 50 mM potassium phosphate buffer, pH 7.5, 0.5 mM acetyl-CoA, 25°C) [Zubieta 2008]; 0.946 mM for L-homoserine (mutant K47R) [Zubieta 2008]; 0.946 mM for L-homoserine (K47R, 50 mM potassium phosphate buffer, pH 7.5, 0.5 mM acetyl-CoA, 25°C) [Zubieta 2008]; 1.02 mM for L-homoserine (mutant S192A) [Zubieta 2008]
KM in Bacillus cereus: 1.02 mM for L-homoserine (S192A, 50 mM potassium phosphate buffer, pH 7.5, 0.5 mM acetyl-CoA, 25°C) [Zubieta 2008]; 1.35 mM for acetyl-CoA (mutant K47R) [Zubieta 2008]; 1.35 mM for acetyl-CoA (K47R, 50 mM potassium phosphate buffer, pH 7.5, 2 mM L-homoserine, 25°C) [Zubieta 2008]; 1.38 mM for L-homoserine (mutant K47M) [Zubieta 2008]; 1.38 mM for L-homoserine (K47M, 50 mM potassium phosphate buffer, pH 7.5, 0.5 mM acetyl-CoA, 25°C) [Zubieta 2008]; 2.78 mM for L-homoserine (mutant K163M) [Zubieta 2008]; 2.78 mM for L-homoserine (K163M, 50 mM potassium phosphate buffer, pH 7.5, 0.5 mM acetyl-CoA, 25°C) [Zubieta 2008]; 2.95 mM for L-homoserine (mutant E250A) [Zubieta 2008]; 2.95 mM for L-homoserine (E250A, 50 mM potassium phosphate buffer, pH 7.5, 0.5 mM acetyl-CoA, 25°C) [Zubieta 2008]; 3.07 mM for acetyl-CoA (mutant K47M) [Zubieta 2008]; 3.07 mM for acetyl-CoA (K47M, 50 mM potassium phosphate buffer, pH 7.5, 2 mM L-homoserine, 25°C) [Zubieta 2008]; 13.8 mM for L-homoserine (mutant R249M) [Zubieta 2008]; 13.8 mM for L-homoserine (R249M, 50 mM potassium phosphate buffer, pH 7.5, 0.5 mM acetyl-CoA, 25°C) [Zubieta 2008]
kcat in Bacillus cereus: 0.015 s-1 for acetyl-CoA (E237A, 50 mM potassium phosphate buffer, pH 7.5, 2 mM L-homoserine, 25°C) [Zubieta 2008]; 0.02 s-1 for acetyl-CoA (mutant E237A) [Zubieta 2008]; 0.05 s-1 for acetyl-CoA (mutant E237Q) [Zubieta 2008]; 0.052 s-1 for acetyl-CoA (E237Q, 50 mM potassium phosphate buffer, pH 7.5, 2 mM L-homoserine, 25°C) [Zubieta 2008]; 0.07 s-1 for acetyl-CoA (mutant K47M) [Zubieta 2008]; 0.07 s-1 for acetyl-CoA (K47M, 50 mM potassium phosphate buffer, pH 7.5, 2 mM L-homoserine, 25°C) [Zubieta 2008]; 0.1 s-1 for acetyl-CoA (mutant R249M) [Zubieta 2008]; 0.101 s-1 for acetyl-CoA (R249M , 50 mM potassium phosphate buffer, pH 7.5, 2 mM L-homoserine, 25°C) [Zubieta 2008]; 0.158 s-1 for acetyl-CoA (E237D, 50 mM potassium phosphate buffer, pH 7.5, 2 mM L-homoserine, 25°C) [Zubieta 2008]; 0.16 s-1 for acetyl-CoA (mutant E237D) [Zubieta 2008]; 0.328 s-1 for acetyl-CoA (K163M, 50 mM potassium phosphate buffer, pH 7.5, 2 mM L-homoserine, 25°C) [Zubieta 2008]; 0.33 s-1 for acetyl-CoA (mutant K163M) [Zubieta 2008]; 0.435 s-1 for acetyl-CoA (E250A, 50 mM potassium phosphate buffer, pH 7.5, 2 mM L-homoserine, 25°C) [Zubieta 2008]; 0.44 s-1 for acetyl-CoA (mutant E250A) [Zubieta 2008]; 0.54 s-1 for acetyl-CoA (mutant S192A) [Zubieta 2008]; 0.543 s-1 for acetyl-CoA (S192A, 50 mM potassium phosphate buffer, pH 7.5, 2 mM L-homoserine, 25°C) [Zubieta 2008]; 0.655 s-1 for acetyl-CoA (K47R, 50 mM potassium phosphate buffer, pH 7.5, 2 mM L-homoserine, 25°C) [Zubieta 2008]; 0.66 s-1 for acetyl-CoA (mutant K47R) [Zubieta 2008]; 0.803 s-1 for succinyl-CoA (E111G, 50 mM potassium phosphate buffer, pH 7.5, 2 mM L-homoserine, 25°C) [Zubieta 2008]; 0.977 s-1 for acetyl-CoA (wild-type, 50 mM potassium phosphate buffer, pH 7.5, 2 mM L-homoserine, 25°C) [Zubieta 2008]; 0.98 s-1 for acetyl-CoA (wild-type) [Zubieta 2008]
kcat/KM in Bacillus cereus: 0.0074 mM-1 s-1 for L-homoserine (R249M, 50 mM potassium phosphate buffer, pH 7.5, 0.5 mM acetyl-CoA, 25°C) [Zubieta 2008]; 0.0176 mM-1 s-1 for L-homoserine (E237A, 50 mM potassium phosphate buffer, pH 7.5, 0.5 mM acetyl-CoA, 25°C) [Zubieta 2008]; 0.0228 mM-1 s-1 for acetyl-CoA (K47M, 50 mM potassium phosphate buffer, pH 7.5, 2 mM L-homoserine, 25°C) [Zubieta 2008]; 0.0507 mM-1 s-1 for L-homoserine (K47M, 50 mM potassium phosphate buffer, pH 7.5, 0.5 mM acetyl-CoA, 25°C) [Zubieta 2008]; 0.118 mM-1 s-1 for L-homoserine (K163M, 50 mM potassium phosphate buffer, pH 7.5, 0.5 mM acetyl-CoA, 25°C) [Zubieta 2008]; 0.139 mM-1 s-1 for acetyl-CoA (E237A, 50 mM potassium phosphate buffer, pH 7.5, 2 mM L-homoserine, 25°C) [Zubieta 2008]; 0.147 mM-1 s-1 for L-homoserine (E250A, 50 mM potassium phosphate buffer, pH 7.5, 0.5 mM acetyl-CoA, 25°C) [Zubieta 2008]; 0.18 mM-1 s-1 for L-homoserine (E237Q, 50 mM potassium phosphate buffer, pH 7.5, 0.5 mM acetyl-CoA, 25°C) [Zubieta 2008]; 0.361 mM-1 s-1 for acetyl-CoA (E237Q, 50 mM potassium phosphate buffer, pH 7.5, 2 mM L-homoserine, 25°C) [Zubieta 2008]; 0.391 mM-1 s-1 for L-homoserine (E237D, 50 mM potassium phosphate buffer, pH 7.5, 0.5 mM acetyl-CoA, 25°C) [Zubieta 2008]; 0.485 mM-1 s-1 for acetyl-CoA (K47R, 50 mM potassium phosphate buffer, pH 7.5, 2 mM L-homoserine, 25°C) [Zubieta 2008]; 0.511 mM-1 s-1 for acetyl-CoA (R249M , 50 mM potassium phosphate buffer, pH 7.5, 2 mM L-homoserine, 25°C) [Zubieta 2008]; 0.533 mM-1 s-1 for L-homoserine (S192A, 50 mM potassium phosphate buffer, pH 7.5, 0.5 mM acetyl-CoA, 25°C) [Zubieta 2008]; 0.692 mM-1 s-1 for L-homoserine (K47R, 50 mM potassium phosphate buffer, pH 7.5, 0.5 mM acetyl-CoA, 25°C) [Zubieta 2008]; 0.91 mM-1 s-1 for acetyl-CoA (E237D, 50 mM potassium phosphate buffer, pH 7.5, 2 mM L-homoserine, 25°C) [Zubieta 2008]; 1.23 mM-1 s-1 for acetyl-CoA (K163M, 50 mM potassium phosphate buffer, pH 7.5, 2 mM L-homoserine, 25°C) [Zubieta 2008]; 2.18 mM-1 s-1 for acetyl-CoA (S192A, 50 mM potassium phosphate buffer, pH 7.5, 2 mM L-homoserine, 25°C) [Zubieta 2008]; 2.64 mM-1 s-1 for acetyl-CoA (E250A, 50 mM potassium phosphate buffer, pH 7.5, 2 mM L-homoserine, 25°C) [Zubieta 2008]; 2.94 mM-1 s-1 for succinyl-CoA (E111G, 50 mM potassium phosphate buffer, pH 7.5, 2 mM L-homoserine, 25°C) [Zubieta 2008]; 4.02 mM-1 s-1 for L-homoserine (E111G, 50 mM potassium phosphate buffer, pH 7.5, 0.5 mM succinyl-CoA, 25°C) [Zubieta 2008]; 4.56 mM-1 s-1 for L-homoserine (wild-type, 50 mM potassium phosphate buffer, pH 7.5, 0.5 mM acetyl-CoA, 25°C) [Zubieta 2008]
kcat/KM in Bacillus cereus: 5.28 mM-1 s-1 for acetyl-CoA (wild-type, 50 mM potassium phosphate buffer, pH 7.5, 2 mM L-homoserine, 25°C) [Zubieta 2008]
Function in Bacillus cereus: malfunction (site-directed mutagenesis reveals that Bacillus cereus metA and Escherichia coli homoserine transsuccinylase share a common catalytic mechanism, glutamic acid 111 in the active site determines acetyl-CoA versus succinyl-CoA (glycine 111) specificity) [Zubieta 2008]; metabolism (methionine biosynthesis) [Zubieta 2008]
Variants in Bacillus cereus: C142A (inactive enzyme) [Zubieta 2008]; C142A (enzyme inactive) [Zubieta 2008]; C142S (inactive enzyme) [Zubieta 2008]; C142S (enzyme inactive) [Zubieta 2008]; E111G (mutant protein shows no detectable activity with acetyl-CoA but catalyzes an acyltransferase reaction using succinyl-CoA and homoserine (kcat (succinyl-CoA): 0.8/sec, Km (succinyl-CoA): 0.273 mM, Km (L-homoserine): 0.2 mM)) [Zubieta 2008]; E111G (no activity with acetyl-CoA, but with succinyl-CoA and homoserine, glutamic acid 111 (corresponding to Escherichia coli residue with function in succinyl-specificity of homoserine transsuccinylase) sterically occludes fitting of a succinyl-enzyme intermediate in the active site) [Zubieta 2008]; E237A (decrease in catalytic activity) [Zubieta 2008]; E237A (compared to wild-type: kcat and Km (acetyl-CoA) decreased, Km (L-homoserine) increased) [Zubieta 2008]; E237D (decrease in catalytic activity) [Zubieta 2008]; E237D (compared to wild-type: kcat and Km (acetyl-CoA) decreased, Km (L-homoserine) increased) [Zubieta 2008]; E237Q (decrease in catalytic activity) [Zubieta 2008]; E237Q (compared to wild-type: kcat and Km (acetyl-CoA) decreased, Km (L-homoserine) increased) [Zubieta 2008]; E250A (compared to wild-type: kcat and Km (acetyl-CoA) decreased, Km (L-homoserine) increased) [Zubieta 2008]; E250A (13-14fold increase in homoserine Km value, homoserine binding is affected not acetyl-CoA binding) [Zubieta 2008]; H235A (inactive enzyme) [Zubieta 2008]; H235A (enzyme inactive) [Zubieta 2008]; H235N (inactive enzyme) [Zubieta 2008]; H235N (enzyme inactive) [Zubieta 2008]; H235Q (inactive enzyme) [Zubieta 2008]; H235Q (enzyme inactive) [Zubieta 2008]; K163M (compared to wild-type: kcat (acetyl-CoA) decreased, Km (L-homoserine) and (acetyl-CoA) increased) [Zubieta 2008]; K163M (13-14fold increase in homoserine Km value, homoserine binding is affected not acetyl-CoA binding) [Zubieta 2008]; K47M (compared to wild-type: kcat (acetyl-CoA) decreased, Km (L-homoserine) and (acetyl-CoA) increased) [Zubieta 2008]; K47M (turnover number is reduced 14fold, Km value for acetyl-CoA is reduced 17fold, function in acetyl-CoA binding) [Zubieta 2008]; K47R (compared to wild-type: kcat (acetyl-CoA) decreased, Km (L-homoserine) and (acetyl-CoA) increased) [Zubieta 2008]; K47R (Km value for acetyl-CoA is affected, function in acetyl-CoA binding) [Zubieta 2008]; R249M (compared to wild-type: kcat (acetyl-CoA) decreased, Km (L-homoserine) and (acetyl-CoA) increased) [Zubieta 2008]
Variants in Bacillus cereus: R249M (10fold reduction in kcat, 64fold higher Km for homoserine than wild-type, homoserine binding is affected not acetyl-CoA binding) [Zubieta 2008]; S192A (compared to wild-type: kcat (acetyl-CoA) decreased, Km (L-homoserine) and (acetyl-CoA) increased) [Zubieta 2008]; S192A (5fold increase in Km for homoserine, homoserine binding is affected not acetyl-CoA binding) [Zubieta 2008]
Subunits in Bacillus cereus: homodimer (2 * x, crystal structure with substrate L-homoserine) [Zubieta 2008]
pH optimum in Bacillus cereus: 7.5 (assay at) [Zubieta 2008]
Temperature optimum in Bacillus cereus: 25 °C (assay at) [Zubieta 2008]
Crystal structure in Bacillus cereus: enzyme in complex with homoserine, hanging drop vapor diffusion, purified protein is added to 1.4 M (NH4)2SO4 and 0.1 M Tris, pH 8.0, soaked with 1.8 M (NH4)2SO4 and same buffer containing 15% glycerol, and 10 mM homoserine, crystals are flash frozen [Zubieta 2008]; x-ray crystal structure at 2.0 A of the Bacillus cereus metA protein in complex with homoserine is presented [Zubieta 2008]
Cloning in Bacillus cereus: amplification, expression in Escherichia coli BL21(DE3) [Zubieta 2008]; expressed in Escherichia coli as a His-tagged fusion protein [Zubieta 2008]
Purification in Bacillus cereus: cells are centrifuged in 50 mM Tris, pH 8.0, sonicated, centrifuged, supernatant loaded to a Ni2+-nitrilotriacetic acid-agarose column, washed, and eluted, eland incubated with protease and dialyzed, reloaded onto a Ni2+-nitrilotriacetic acid-agarose column, dialyzed, loaded onto Superdex-200 size-exclusion fast protein liquid chromatography column with 25 mM HEPES-buffer, pH 7.5 [Zubieta 2008]; using Ni-NTA-chromatography [Zubieta 2008]
Reaction and mechanism in Haemophilus influenzae: acetyl-CoA + L-homoserine = CoA + O-acetyl-L-homoserine (ping-pong reaction mechanism) [Born 2000]
Natural substrates and products in Haemophilus influenzae: acetyl-CoA + L-homoserine <=> CoA + O-acetyl-L-homoserine (control point in the pathway) [Born 2000]; acetyl-CoA + L-homoserine <=> CoA + O-acetyl-L-homoserine (first reaction in L-methionine biosynthesis) [Born 2000]
Substrates and products in Haemophilus influenzae: acetyl-CoA + 3-amino-1-propanol <=> ? (low activity) [Born 2000]; acetyl-CoA + 4-nitrophenyl acetate <=> ? (low activity) [Born 2000]; acetyl-CoA + D-homoserine <=> CoA + O-acetyl-D-homoserine [Born 2000]; acetyl-CoA + gamma-hydroxybutyric acid <=> ? [Born 2000]; acetyl-CoA + L-homoserine <=> CoA + O-acetyl-L-homoserine (preference for acetyl-CoA) [Born 2000]; butyryl-CoA + L-homoserine -> CoA + O-butyryl-L-homoserine [Born 2000]; crotonyl-CoA + L-homoserine <=> CoA + O-crotonyl-L-homoserine (low activity) [Born 2000]; glutaryl-CoA + L-homoserine <=> CoA + O-glutaryl-L-homoserine (very low activity) [Born 2000]; propionyl-CoA + L-homoserine -> CoA + O-propionyl-L-homoserine [Born 2000]; succinyl-CoA + L-homoserine <=> CoA + O-succinyl-L-homoserine (very low activity) [Born 2000]; acetyl-CoA + L-homoserine -> CoA + O-acetyl-L-homoserine [Mirza 2005, De Pascale 2011]
Inhibitors (-) in Haemophilus influenzae: (3S,4S)-4-heptyl-3-methyloxetan-2-one [De Pascale 2011]; 4-nonyloxetan-2-one [De Pascale 2011]; ebelactone A [De Pascale 2011]
Ki in Haemophilus influenzae: 0.01 mM for (3S,4S)-4-heptyl-3-methyloxetan-2-one (pH 7.5, 37°C) [De Pascale 2011]; 0.084 mM for 4-nonyloxetan-2-one (pH 7.5, 37°C) [De Pascale 2011]; 0.203 mM for ebelactone A (pH 7.5, 37°C) [De Pascale 2011]
KM in Haemophilus influenzae: 0.09 mM for propionyl-CoA [Born 2000]; 0.13 mM for L-homoserine [Born 2000]; 0.13 mM for crotonyl-CoA [Born 2000]; 0.14 mM for acetyl-CoA [Born 2000]; 0.21 mM for butyryl-CoA [Born 2000]; 0.28 mM for glutaryl-CoA [Born 2000]; 0.36 mM for succinyl-CoA [Born 2000]; 0.62 mM for CoA [Born 2000]; 0.85 mM for O-acetyl-L-homoserine [Born 2000]; 1.4 mM for 4-nitrophenyl acetate [Born 2000]; 4.7 mM for D-homoserine [Born 2000]; 19 mM for 4-hydroxybutyric acid [Born 2000]; 71 mM for 3-Amino-1-propanol [Born 2000]
kcat in Haemophilus influenzae: 5 s-1 for 3-Amino-1-propanol [Born 2000]; 7.8 s-1 for 4-nitrophenyl acetate [Born 2000]; 15 s-1 for crotonyl-CoA [Born 2000]; 27 s-1 for butyryl-CoA [Born 2000]; 30 s-1 for propionyl-CoA [Born 2000]; 31 s-1 for O-acetyl-L-homoserine [Born 2000]; 50 s-1 for 4-hydroxybutyric acid [Born 2000]; 78 s-1 for D-homoserine [Born 2000]; 92 s-1 for acetyl-CoA [Born 2000]; 92 s-1 for L-homoserine [Born 2000]
Function in Haemophilus influenzae: malfunction (enzyme enables the survival of fungi and bacteria in methionine-poor environments such as blood serum, thus its inhibition can be deleterious for the organism) [Mordukhova 2008]; metabolism (first step in the biosynthesis of methionine from aspartic acid) [Mordukhova 2008]
Variants in Haemophilus influenzae: S143A (mutant does not show any acetyltransferase activity. Incubation of mutant HTAH with ebelactone A and inhibitor does not generate an enzyme-inhibitor adduct) [De Pascale 2011]
Subunits in Haemophilus influenzae: dimer (2 * 35000-40000, SDS-PAGE and electrospray ionization-mass spectrometry) [Born 2000]
Molecular weight in Haemophilus influenzae: 73000 Da (gel filtration) [Born 2000]
pH optimum in Haemophilus influenzae: 7.5 (assay at) [Born 2000]; 8 (assay at) [De Pascale 2011]
pH range in Haemophilus influenzae: 5.5-9 [Born 2000]
Temperature optimum in Haemophilus influenzae: 25 °C (assay at) [Born 2000]; 37 °C (assay at) [De Pascale 2011]
Crystal structure in Haemophilus influenzae: hanging drop vapor diffusion method, crystal structure to a resolution of 1.65 A. The structure identifies this enzyme to be a member of the alpha/beta-hydrolase superfamily, possessing an additional lid domain with a novel fold [Mirza 2005]
Cloning in Haemophilus influenzae: met2 gene, expression in Escherichia coli BL21 (DE3) [Born 2000]; expression in Escherichia coli [Mirza 2005]
Purification in Haemophilus influenzae: recombinant from E. coli [Born 2000]
Reaction and mechanism in Thermotoga maritima: acetyl-CoA + L-homoserine = CoA + O-acetyl-L-homoserine (enzyme utilizes a ping-pong kinetic mechanism in which the acetate group of acetyl-CoA is initially transferred to an enzyme nucleophile before subsequent transfer to homoserine) [Goudarzi 2006]
Substrates and products in Thermotoga maritima: acetyl-CoA + D-homoserine -> CoA + O-acetyl-D-homoserine [Goudarzi 2006]; acetyl-CoA + L-homoserine <=> CoA + O-acetyl-L-homoserine (the enzyme utilizes a ping-pong kinetic mechanism in which the acetate group of acetyl-CoA is initially transferred to an enzyme nucleophile before subsequent transfer to homoserine) [Goudarzi 2006]; beta-hydroxybutyryl-CoA + L-homoserine -> CoA + beta-hydroxybutyryl-L-homoserine [Goudarzi 2006]; glutaryl-CoA + L-homoserine -> CoA + O-glutaryl-L-homoserine [Goudarzi 2006]; isobutyryl-CoA + L-homoserine -> CoA + O-isobutyryl-L-homoserine [Goudarzi 2006]; malonyl-CoA + L-homoserine -> CoA + O-malonyl-L-homoserine [Goudarzi 2006]; propionyl-CoA + L-homoserine -> CoA + O-propionyl-L-homoserine [Goudarzi 2006]; succinyl-CoA + L-homoserine -> CoA + O-succinyl-L-homoserine [Goudarzi 2006]
Inhibitors (-) in Thermotoga maritima: iodoacetamide [Goudarzi 2006]
KM in Thermotoga maritima: 0.017 mM for malonyl-CoA (25°C, pH 7.5) [Goudarzi 2006]; 0.044 mM for propionyl-CoA (25°C, pH 7.5) [Goudarzi 2006]; 0.051 mM for succinyl-CoA (25°C, pH 7.5) [Goudarzi 2006]; 0.068 mM for isobutyryl-CoA (25°C, pH 7.5) [Goudarzi 2006]; 0.083 mM for beta-hydroxybutyryl-CoA (25°C, pH 7.5) [Goudarzi 2006]; 0.13 mM for acetyl-CoA (25°C, pH 7.5) [Goudarzi 2006]; 0.14 mM for CoA (25°C, pH 7.5) [Goudarzi 2006]; 0.18 mM for glutaryl-CoA (25°C, pH 7.5) [Goudarzi 2006]; 0.24 mM for L-homoserine (25°C, pH 7.5) [Goudarzi 2006]; 1.7 mM for O-acetylhomoserine (25°C, pH 7.5) [Goudarzi 2006]; 280 mM for D-homoserine (25°C, pH 7.5) [Goudarzi 2006]
kcat in Thermotoga maritima: 0.12 s-1 for malonyl-CoA (25°C, pH 7.5) [Goudarzi 2006]; 0.12 s-1 for beta-hydroxybutyryl-CoA (25°C, pH 7.5) [Goudarzi 2006]; 0.19 s-1 for succinyl-CoA (25°C, pH 7.5) [Goudarzi 2006]; 0.19 s-1 for isobutyryl-CoA (25°C, pH 7.5) [Goudarzi 2006]; 0.25 s-1 for glutaryl-CoA (25°C, pH 7.5) [Goudarzi 2006]; 1.9 s-1 for CoA (25°C, pH 7.5) [Goudarzi 2006]; 1.9 s-1 for O-acetylhomoserine (25°C, pH 7.5) [Goudarzi 2006]; 2.6 s-1 for propionyl-CoA (25°C, pH 7.5) [Goudarzi 2006]; 16 s-1 for D-homoserine (25°C, pH 7.5) [Goudarzi 2006]; 23 s-1 for acetyl-CoA (25°C, pH 7.5) [Goudarzi 2006]; 23 s-1 for L-homoserine (25°C, pH 7.5) [Goudarzi 2006]
Temperature optimum in Thermotoga maritima: 60-70 °C [Goudarzi 2006]
Stability in Thermotoga maritima: temperature inactivation readily reversible [Goudarzi 2006]
Cloning in Thermotoga maritima: expression in Escherichia coli [Goudarzi 2006]
Reaction and mechanism in Saccharomyces cerevisiae: acetyl-CoA + L-homoserine = CoA + O-acetyl-L-homoserine (ping-pong reaction mechanism) [Yamagata 1988]
Substrates and products in Saccharomyces cerevisiae: acetyl-CoA + L-homoserine -> CoA + O-acetyl-L-homoserine [Yamagata 1988, Langin 1986]; acetyl-CoA + L-homoserine => CoA + O-acetyl-L-homoserine (succinyl-CoA cannot replace acetyl-CoA) [Yamagata 1987]; acetyl-CoA + L-homoserine => CoA + O-acetyl-L-homoserine (not D-homoserine or any other hydroxy-L-amino acid) [Yamagata 1987]; deacylates acetyl-CoA in the absence of L-homoserine [Yamagata 1987]; catalyzes reversible L-homoserine/O-acetyl-L-homoserine exchange in the absence of acetyl-CoA [Yamagata 1987]
Inhibitors (-) in Saccharomyces cerevisiae: DL-Penicillamine (3.3 mM, complete inhibition) [Yamagata 1987]; L-cysteine (weak) [Yamagata 1987]; L-homocysteine [Yamagata 1987]; L-methionine (no inhibition; repression of enzyme expression) [Yamagata 1987]; no inhibition by MgCl2, MnCl2, ZnCl2, hydroxylamine, phenylhydrazine, D-homoserine, methionine, L-tyrosine, L-serine and nucleotides [Yamagata 1987]; O-acetyl-L-homoserine [Yamagata 1987]; O-acetyl-L-serine (weak) [Yamagata 1987]; O-phospho-L-homoserine (weak) [Yamagata 1987]; O-succinyl-L-homoserine (weak) [Yamagata 1987]; S-adenosyl-L-homocysteine (weak) [Yamagata 1987]; S-adenosyl-L-methionine (weak) [Yamagata 1987]
KM in Saccharomyces cerevisiae: 0.1 mM for acetyl-CoA [Yamagata 1988]; 1.3 mM for L-homoserine [Yamagata 1988]; 0.012 mM for acetyl-CoA (deacylation) [Yamagata 1987]; 0.027 mM for acetyl-CoA [Yamagata 1987]; 1 mM for L-homoserine [Yamagata 1987]
Specific activity in Saccharomyces cerevisiae: 67.4 µmol/min/mg [Yamagata 1987]
Variants in Saccharomyces cerevisiae: methionine auxotroph strains show no activity [Yamagata 1987]
Molecular weight in Saccharomyces cerevisiae: 101000-104000 Da (sucrose density gradient centrifugation, gel filtration) [Yamagata 1987]
pH optimum in Saccharomyces cerevisiae: pI: 4.0 [Yamagata 1987]; 7.5 [Yamagata 1987]
Temperature optimum in Saccharomyces cerevisiae: 30 °C (assay at) [Yamagata 1987]
pH stability in Saccharomyces cerevisiae: 7.8 (most stable) [Yamagata 1987]
Cloning in Saccharomyces cerevisiae: met2-gene, expression in Escherichia coli DH1, DNA and amino acid sequence determination [Langin 1986]
Purification in Saccharomyces cerevisiae: partial, mutant strain 6 [Yamagata 1987]
Natural substrates and products in Schizosaccharomyces pombe: acetyl-CoA + L-homoserine -> CoA + O-acetyl-L-homoserine (the enzyme is a catalyst in the biochemical pathway that metabolizes Asp to Met in fungi) [Nazi 2005]
Substrates and products in Schizosaccharomyces pombe: acetyl-CoA + L-homoserine -> CoA + O-acetyl-L-homoserine (homoserine transacetylase catalyzes the acetylation of L-homoserine via a covalent acyl-enzyme intermediate through an active-site Ser) [Nazi 2005]; butyryl-CoA + L-homoserine -> CoA + O-butyryl-L-homoserine [Nazi 2005]; propionyl-CoA + L-homoserine -> CoA + O-propionyl-L-homoserine [Nazi 2005]
KM in Schizosaccharomyces pombe: 0.0116 mM for acetyl-CoA (21°C, pH 8.0, mutant enzyme) [Nazi 2005]; 0.0199 mM for acetyl-CoA (21°C, pH 8.0, mutant enzyme) [Nazi 2005]; 0.0209 mM for acetyl-CoA (21°C, pH 8.0, wild-type enzyme) [Nazi 2005]; 0.0239 mM for acetyl-CoA (21°C, pH 8.0, mutant enzyme) [Nazi 2005]; 0.0441 mM for butyryl-CoA (21°C, pH 8.0, wild-type enzyme) [Nazi 2005]; 0.0484 mM for propionyl-CoA (21°C, pH 8.0, wild-type enzyme) [Nazi 2005]; 0.96 mM for L-homoserine (21°C, pH 8.0, mutant enzyme) [Nazi 2005]; 1.09 mM for L-homoserine (21°C, pH 8.0, wild-type enzyme) [Nazi 2005]; 1.15 mM for L-homoserine (21°C, pH 8.0, mutant enzyme) [Nazi 2005]; 6.43 mM for L-homoserine (21°C, pH 8.0, mutant enzyme) [Nazi 2005]
kcat in Schizosaccharomyces pombe: 0.031-0.51 s-1 for acetyl-CoA (21°C, pH 8.0, mutant enzyme) [Nazi 2005]; 0.64 s-1 for acetyl-CoA (21°C, pH 8.0, mutant enzyme) [Nazi 2005]; 1.67 s-1 for L-homoserine (21°C, pH 8.0, mutant enzyme) [Nazi 2005]; 8.4 s-1 for L-homoserine (21°C, pH 8.0, mutant enzyme) [Nazi 2005]; 8.46 s-1 for acetyl-CoA (21°C, pH 8.0, mutant enzyme) [Nazi 2005]; 9.34 s-1 for acetyl-CoA (21°C, pH 8.0, wild-type enzyme) [Nazi 2005]; 9.6 s-1 for L-homoserine (21°C, pH 8.0, wild-type enzyme) [Nazi 2005]; 12.9 s-1 for acetyl-CoA (21°C, pH 8.0, mutant enzyme) [Nazi 2005]; 13.4 s-1 for L-homoserine (21°C, pH 8.0, mutant enzyme) [Nazi 2005]; 16.1 s-1 for propionyl-CoA (21°C, pH 8.0, wild-type enzyme) [Nazi 2005]; 47.2 s-1 for butyryl-CoA (21°C, pH 8.0, wild-type enzyme) [Nazi 2005]
Variants in Schizosaccharomyces pombe: D209N (kcat/Km for acetyl-CoA is 1.45fold lower than wild-type value, kcat/Km for L-homocysteine is 1.6fold higher than wild-type value) [Nazi 2005]; D374N (kcat/Km for acetyl-CoA is 1.6fold than wild-type value, kcat/Km for L-homocysteine is 1.6fold higher than wild-type value) [Nazi 2005]; D403N (inactive mutant enzyme) [Nazi 2005]; H432A (inactive mutant enzyme) [Nazi 2005]; S163A (inactive mutant enzyme) [Nazi 2005]; S163C (kcat/Km for acetyl-CoA is 16.7fold than wild-type value, kcat/Km for L-homocysteine is 33fold lower than wild-type value) [Nazi 2005]
Cloning in Schizosaccharomyces pombe: mutant enzymes expressed in Saccharomyces cerevisiae [Nazi 2005]
Natural substrates and products in Mycolicibacterium smegmatis: acetyl-CoA + L-homoserine -> CoA + O-acetyl-L-homoserine [Sagong 2019]
Cofactors in Mycolicibacterium smegmatis: acetyl-CoA [Sagong 2019]
KM in Mycolicibacterium smegmatis: kinetic analysis [Sagong 2019]; 0.06 mM for L-homoserine (recombinant His-tagged enzyme, pH 8.0, 22°C) [Sagong 2019]; 0.158 mM for acetyl-CoA (recombinant His-tagged enzyme, pH 8.0, 22°C) [Sagong 2019]
kcat in Mycolicibacterium smegmatis: 2.918 s-1 for L-homoserine (recombinant His-tagged enzyme, pH 8.0, 22°C) [Sagong 2019]; 3.074 s-1 for acetyl-CoA (recombinant His-tagged enzyme, pH 8.0, 22°C) [Sagong 2019]
Function in Mycolicibacterium smegmatis: substrate binding mode and molecular mechanism of MsHAT, detailed overview. Enzyme structure comparisons. The active site entrance shows an open or closed conformation and might determine the substrate binding affinity of HAT enzymes. The conserved Ser152, His345, and Asp315 residues form a catalytic triad, and they act as a covalent nucleophile, a general base, and an electron donor, respectively. Arg222, Asp346, Tyr229, and Tyr260 residues are mainly involved in the binding of homoserine or acetyl-CoA and other residues are not crucial for the stabilization of its substrates [Sagong 2019]; physiological function (enzyme MsHAT catalyzes the transfer of acetyl-group from acetyl-CoA to homoserine) [Sagong 2019]
Variants in Mycolicibacterium smegmatis: D315A (site-directed mutagenesis, the mutant shows an almost complete loss of activity) [Sagong 2019]; H345A (site-directed mutagenesis, the mutant shows an almost complete loss of activity) [Sagong 2019]; K267A (site-directed mutagenesis, the mutant shows a slight loss in activity) [Sagong 2019]; L55A (site-directed mutagenesis, the mutant shows a slight loss in activity) [Sagong 2019]; Q244A (site-directed mutagenesis, the mutant shows a slight loss in activity) [Sagong 2019]; R238A (site-directed mutagenesis, the mutant shows a slight loss in activity) [Sagong 2019]; S152A (site-directed mutagenesis, the mutant shows an almost complete loss of activity) [Sagong 2019]; S259A (site-directed mutagenesis, the mutant shows a slight loss in activity) [Sagong 2019]; T56A (site-directed mutagenesis, the mutant shows a slight loss in activity) [Sagong 2019]; Y263A (site-directed mutagenesis, the mutant shows a slight loss in activity) [Sagong 2019]
Subunits in Mycolicibacterium smegmatis: dimer (MsHAT functions as a dimer. For dimerization, the alpha3 and alpha4 of the lid domain from each subunit form an antiparallel four-helix bundle with the hydrophobic core and the two helices from each subunit surround the dimerization center. In addition, the alpha5 and alpha5-alpha6 connecting loop extend to the other monomer and interact with residues from the other molecule through hydrogen bonds and salt bridges. The conformation of the alpha5 to alpha6 region might influence the shape of the dimer. The active site entrance shows an open or closed conformation and might determine the substrate binding affinity of HAT enzymes) [Sagong 2019]; the monomeric structure of MsHAT consists of two distinctive domains: a core domain (residues Met1-Ala176 and His287-Arg368) and a lid domain (Val177-Ser286). The core domain shows alpha/beta hydrolase fold and contains an eight-stranded parallel beta-sheet with four alpha-helices on one side and one alpha-helix on the opposite site. The lid domain is inserted between beta8 and alpha8 and is composed of five alpha-helices, and it mainly contributes to dimerization of MsHAT. MsHAT functions as a dimer [Sagong 2019]
pH optimum in Mycolicibacterium smegmatis: 8 (assay at) [Sagong 2019]
Temperature optimum in Mycolicibacterium smegmatis: 22 °C (assay at room temperature) [Sagong 2019]
Crystal structure in Mycolicibacterium smegmatis: purified recombinant His-tagged enzyme in apo-form and in complex with either CoA or homoserine, hanging drop vapor diffusion method, mixing of 0.001 ml of protein solution containing 40 mg/ml protein, and 40 mM Tris-HCl, pH 8.0, with 0.001 ml of reservoir solution containing 34% w/v PEG 400, 0.1 M sodium acetate/acetic acid, pH 5.5, and 0.2 M calcium acetate hydrate, and additionally 10 mM ligand for the complex crystals, equilibrating against 0.5 ml of reservoir solution, 20°C, X-ray diffraction structure determination and analysis at 1.55 A resolution [Sagong 2019]
Cloning in Mycolicibacterium smegmatis: gene metX_1, sequence comparisons, recombinant expression of His-tagged enzyme in Escherichia coli strain BL21(DE3)-T1 [Sagong 2019]
Purification in Mycolicibacterium smegmatis: recombinant His-tagged enzyme from Escherichia coli strain BL21(DE3)-T1 by nickel affinity chromatography and two different steps of gel filtration [Sagong 2019]

Enzyme: EC 2.3.1.31: homoserine O-acetyltransferase.
Class: Transferases > Acyltransferases > Transferring groups other than aminoacyl groups
Synonyms: acetyltransferase, homoserine, CnHTA, DcsE, homoserine acetyltransferase, homoserine O-acetyltransferase, homoserine transacetylase, homoserine transsuccinylase, homoserine-O-transacetylase, HTA, HTS, L-homoserine O-acetyltransferase, MET2, MetA, TmHTS
BRENDA pathways: acetate fermentation; acetyl CoA biosynthesis; threonine metabolism
KEGG pathways: Cysteine and methionine metabolism; Pyruvate metabolism
MetaCyc pathways: L-homocysteine biosynthesis
Protein in Bacillus cereus: studied in [Zubieta 2008]
Names used in Bacillus cereus: homoserine O-acetyltransferase [Zubieta 2008]; homoserine transsuccinylase (authors state, in reality it is a homoserine transacetylase) [Zubieta 2008]; HTA [Zubieta 2008]; HTS (authors state, in reality it is a HTA) [Zubieta 2008]; MetA [Zubieta 2008]
Protein in Haemophilus influenzae: MET2 gene [Born 2000]; metXA (P45131) [Mirza 2005]; studied in [De Pascale 2011]
Names used in Haemophilus influenzae: homoserine transacetylase [De Pascale 2011]; HTA [De Pascale 2011]
Protein in Thermotoga maritima: studied in [Goudarzi 2006]
Names used in Thermotoga maritima: TmHTS [Goudarzi 2006]
Protein in Saccharomyces cerevisiae: studied in [Yamagata 1988]; MET2 gene [Langin 1986]; haploid wild-type strain (a-mating type) and met-auxotroph mutant strains 6,8,12,13,15, and 17 [Yamagata 1987]
Protein in Schizosaccharomyces pombe: studied in [Nazi 2005]
Protein in Mycolicibacterium smegmatis: A0A8B4QGM8 (i.e. Mycolicibacterium smegmatis) [Sagong 2019]
Names used in Mycolicibacterium smegmatis: HAT [Sagong 2019]; metX_1 [Sagong 2019]; MsHAT [Sagong 2019]

References:
[Yamagata 1988] Yamagata, S. Acetyl-CoA: L-homoserine O-acetyltransferase of the yeast Saccharomyces: substrate kinetics (1988), Kyoyobu Kenkyu Hokoku, 24, 27-28.
[Langin 1986] Langin, T.; Faugeron, G.; Goyon, C.; Nicolas, A.; Rossignol, J.L. The MET2 gene of Saccharomyces cerevisiae: molecular cloning and nucleotide sequence (1986), Gene, 49, 283-293.
[Yamagata 1987] Yamagata, S. Partial purification and some properties of homoserine O-acetyltransferase of a methionine auxotroph of Saccharomyces cerevisiae (1987), J. Bacteriol., 169, 3458-3463.
[Born 2000] Born, T.L.; Franklin, M.; Blanchard, J.S. Enzyme-catalyzed acylation of homoserine: mechanistic characterization of the Haemophilus influenzae met2-encoded homoserine transacetylase (2000), Biochemistry, 39, 8556-8564.
[Nazi 2005] Nazi, I.; Wright, G.D. Catalytic mechanism of fungal homoserine transacetylase (2005), Biochemistry, 44, 13560-13566.
[Mirza 2005] Mirza, I.A.; Nazi, I.; Korczynska, M.; Wright, G.D.; Berghuis, A.M. Crystal structure of homoserine transacetylase from Haemophilus influenzae reveals a new family of alpha/beta-hydrolases (2005), Biochemistry, 44, 15768-15773.
[Goudarzi 2006] Goudarzi, M.; Born, T.L. Purification and characterization of Thermotoga maritima homoserine transsuccinylase indicates it is a transacetylase (2006), Extremophiles, 10, 469-478.
[Zubieta 2008] Zubieta, C.; Arkus, K.A.; Cahoon, R.E.; Jez, J.M. A single amino acid change is responsible for evolution of acyltransferase specificity in bacterial methionine biosynthesis (2008), J. Biol. Chem., 283, 7561-7567.
[Mordukhova 2008] Mordukhova, E.A.; Lee, H.S.; Pan, J.G. Improved thermostability and acetic acid tolerance of Escherichia coli via directed evolution of homoserine o-succinyltransferase (2008), Appl. Environ. Microbiol., 74, 7660-7668.
[De Pascale 2011] De Pascale, G.; Nazi, I.; Harrison, P.H.; Wright, G.D. beta-Lactone natural products and derivatives inactivate homoserine transacetylase, a target for antimicrobial agents (2011), J. Antibiot., 64, 483-487.
[Sagong 2019] Sagong, H.Y.; Hong, J.; Kim, K.J. Crystal structure and biochemical characterization of O-acetylhomoserine acetyltransferase from Mycobacterium smegmatisATCC 19420 (2019), Biochem. Biophys. Res. Commun., 517, 399-406 .